Arenobufagin intercalates with DNA leading to G2 cell cycle arrest via ATM/ATR pathway
Arenobufagin intercalates with DNA leading to G2 cell cycle arrest via ATM/ATR pathway. Li-Juan Deng, et al. Oncotarget. 2015 Oct 27;6(33):34258-34275. PMC4741450, Figure 9

Arenobufagin directly binds with DNA via intercalation, leading to DSBs and triggering DDR via the ATM/ATR signaling pathway, which subsequently results in G2 phase arrest in HCC cells.

Possible Homo sapiens genes, matched automatically to the figure's text: ATR, ATM, CDC25C, CCNB1
